Pathway figure: Toxic effects of cell-free hemoglobin on the microvascular endothelium: implications for pulmonary and nonpulmonary organ dysfunction
Paper: Toxic effects of cell-free hemoglobin on the microvascular endothelium: implications for pulmonary and nonpulmonary organ dysfunction. Jamie E. Meegan, et al. Am J Physiol Lung Cell Mol Physiol. 2021 Aug 1;321(2):L429-L439. PMC8526348, F2
Text mining of the figure suggests these Homo sapiens genes: CFH, NLRP3, IL18, TF, VWF, TLR4, ICAM1, VCAM1, C3, SRC, RHO

Caption: Potential signaling mechanisms involved in CFH-mediated endothelial injury. Though the entirety of the precise signaling mechanisms contributing to endothelial injury is yet to be elucidated, multiple pathways have been implicated. A: CFH causes increased ROS that lead to activation of NLRP3 signaling and activation of IL-1β, as well as degranulation of WPBs. Protective cellular mechanisms activated by CFH include HO-1, HIF, and FHC to counter oxidative stress. B: endothelial activation in response to CFH signals through the TLR4/MyD88 pathway leading to activation of MAPKs, NF-κB and complement signaling, upregulation of adhesion molecules, and release of pro-inflammatory cytokines; PAR-1 activation by CFH-mediated upregulation of the TF signaling cascade leads to increased coagulation signaling (including increased VWF and P-selectin). C: endothelial barrier dysfunction induced by CFH or its components is characterized by disruption of cell-cell junctions (adherens junctions and tight junctions) and reorganization of the actin cytoskeleton (stress fiber formation); signaling mechanisms that may be involved include upregulation of MAPKs, Src, Rho, MMPs, and pMLC signaling. Many of these signaling pathways are complex and overlapping. Of note, some studies show that TLR4/MAPK/NLRP3 signaling was not required in CFH-mediated endothelial injury; the precise signaling mechanisms involved most likely depend on context and require further investigation. CFH, circulating cell-free hemoglobin; C3, complement component 3; C5a, complement component 5a; E-sel, E-selectin; FHC, ferritin heavy chain; HIF, hypoxia-inducible factor; HO-1, heme oxygenase-1; ICAM-1, intercellular adhesion molecule 1; IL-1β, interleukin 1 beta; IL-6, interleukin 6; IL-8, interleukin 8; JNK, c-Jun N-terminal kinases; MAPK, mitogen-activated protein kinase; MMPs, matrix metalloproteinases; MyD88, myeloid differentiation primary response 88; NF-κB, nuclear factor kappa-light-chain-enhancer of activated B cells; NLRP3, NOD-, LRR- and pyrin domain-containing protein 3; PAR-1, protease-activated receptor-1; pMLC, phosphorylated myosin light chain; P-sel, P-selectin; ROCK, Rho-associated protein kinase; ROS, reactive oxygen species; TF, tissue factor; TLR4, Toll-like receptor 4; VCAM-1, vascular cell adhesion protein 1; VWF, von Willebrand factor; WPB, Weibel-Palade bodies.
